MNXR171093: reaction in the MetaNetX namespace

Reaction: (E)-non-2-enal (MNXM1108482) + H(+) (MNXM1) + NADPH (MNXM738702) = (E)-non-2-en-1-ol (MNXM25844) + NADP(+) (MNXM5)
Mass and charge balanced.
Compounds:
- (E)-non-2-enal (MNXM1108482; chebi:142592), C9H16O, charge 0, SMILES CCCCCC/C=C/C=O
- H(+) (MNXM1; mnx:PROTON), H, charge 1, SMILES [H+]
- NADPH (MNXM738702; chebi:57783), C21H26N7O17P3, charge -4, SMILES NC(=O)C1=CN([C@@H]2O[C@H](COP(=O)([O-])OP(=O)([O-])OC[C@H]3O[C@@H](N4C=NC5=C4N=CN=C5N)[C@H](OP(=O)([O-])[O-])[C@@H]3O)[C@@H](O)[C@H]2O)C=CC1
- (E)-non-2-en-1-ol (MNXM25844; chebi:142604), C9H18O, charge 0, SMILES CCCCCC/C=C/CO
- NADP(+) (MNXM5; chebi:58349), C21H25N7O17P3, charge -3, SMILES NC(=O)C1=CC=C[N+]([C@@H]2O[C@H](COP(=O)([O-])OP(=O)([O-])OC[C@H]3O[C@@H](N4C=NC5=C4N=CN=C5N)[C@H](OP(=O)([O-])[O-])[C@@H]3O)[C@@H](O)[C@H]2O)=C1
EC numbers: 1.1.1

The same reaction in each source database:
- Rhea 58332: (E)-non-2-en-1-ol + NADP(+) = (E)-non-2-enal + NADPH + H(+)
- SABIO-RK 15385: H+ + NADPH + trans-2-Nonenal = NADP+ + trans-2-Nonenol
